Ortholog: Poxviridae/Iridoviridae 3beta-hydroxy-Delta5-steroid dehydrogenase / steroid Delta-isomerase
KEGG ortholog K26407
Symbol: OPG174
EC: 1.1.1.145, 5.3.3.1

Functional classification
- KEGG Orthology (KO) > Brite Hierarchies > Viral protein families > Viral proteins
- Enzymes > 1. Oxidoreductases > 1.1  Acting on the CH-OH group of donors > 1.1.1  With NAD+ or NADP+ as acceptor > 1.1.1.145  3beta-hydroxy-Delta5-steroid dehydrogenase
- Enzymes > 5. Isomerases > 5.3  Intramolecular oxidoreductases > 5.3.3  Transposing C=C bonds > 5.3.3.1  steroid Delta-isomerase
- Viral proteins > dsDNA viruses > Poxviridae

Cross-references
- GO: 0003854 0004769

References
- Blasco R et al. Sequence analysis, expression, and deletion of a vaccinia virus gene encoding a homolog of profilin, a eukaryotic actin-binding protein. J Virol 65:4598-608 (1991) PMID:1870190
- Sroller V et al. Effect of 3-beta-hydroxysteroid dehydrogenase gene deletion on virulence and immunogenicity of different vaccinia viruses and their recombinants. Arch Virol 143:1311-20 (1998) PMID:9722876
